MNXR178094: ATP phosphohydrolase (fatty-acyl-CoA-transporting)

Reaction: H(+) (MNXM1) [side 1] + ADP (MNXM40333) [side 1] + 2-carboxyhexacosanoyl-CoA (MNXM5459) [side 2] + phosphate (MNXM9) [side 1] = ATP (MNXM3) [side 1] + 2-carboxyhexacosanoyl-CoA (MNXM5459) [side 1] + H2O (WATER) [side 1]
Mass and charge balanced. Transport between compartments.
Compounds:
- H(+) (MNXM1; mnx:PROTON), H, charge 1, SMILES [H+]
- ADP (MNXM40333; chebi:456216), C10H12N5O10P2, charge -3, SMILES NC1=NC=NC2=C1N=CN2[C@@H]1O[C@H](COP(=O)([O-])OP(=O)([O-])[O-])[C@@H](O)[C@H]1O
- 2-carboxyhexacosanoyl-CoA (MNXM5459; chebi:83578), C48H81N7O19P3S, charge -5, SMILES CCCCCCCCCCCCCCCCCCCCCCCCC(C(=O)[O-])C(=O)SCCNC(=O)CCNC(=O)[C@H](O)C(C)(C)COP(=O)([O-])OP(=O)([O-])OC[C@H]1O[C@@H](N2C=NC3=C2N=CN=C3N)[C@H](O)[C@@H]1OP(=O)([O-])[O-]
- phosphate (MNXM9; chebi:43474), HO4P, charge -2, SMILES [H]OP(=O)([O-])[O-]
- ATP (MNXM3; chebi:30616), C10H12N5O13P3, charge -4, SMILES NC1=NC=NC2=C1N=CN2[C@@H]1O[C@H](COP(=O)([O-])OP(=O)([O-])OP(=O)([O-])[O-])[C@@H](O)[C@H]1O
- H2O (WATER; mnx:WATER), H2O, charge 0, SMILES [H]O[H]
EC numbers: 3.6.3.47 (Transferred entry: 7.6.2.4)

The same reaction in each source database:
- ModelSEED rxn27597 (ATP phosphohydrolase (fatty-acyl-CoA-transporting); 3.6.3.47-RXN.ce.soyexp.CPD1G-332_CPD1G-332; fatty-acyl-CoA-transporting ATPase): H2O [inside] + ATP [inside] + 2-carboxyl-cerotoyl-CoA [inside] = ADP [inside] + Phosphate [inside] + H+ [outside] + 2-carboxyl-cerotoyl-CoA [outside]
